RHEA:74647: N-acetyl-D-glucosamine + GTP = N-acetyl-D-glucosamine 6-phosphate + GDP + H(+)

Left side:
- N-acetyl-D-glucosamine: CHEBI:506227; formula C8H15NO6, charge 0; SMILES CC(=O)N[C@H]1C(O)O[C@H](CO)[C@@H](O)[C@@H]1O
- GTP [GTP(4−)]: CHEBI:37565; formula C10H12N5O14P3, charge -4; SMILES Nc1nc2c(ncn2[C@@H]2O[C@H](COP(=O)([O-])OP(=O)([O-])OP(=O)([O-])[O-])[C@@H](O)[C@H]2O)c(=O)[nH]1
Right side:
- N-acetyl-D-glucosamine 6-phosphate [N-acetyl-D-glucosamine 6-phosphate(2−)]: CHEBI:57513; formula C8H14NO9P, charge -2; SMILES CC(=O)N[C@H]1C(O)O[C@H](COP(=O)([O-])[O-])[C@@H](O)[C@@H]1O
- GDP [GDP(3−)]: CHEBI:58189; formula C10H12N5O11P2, charge -3; SMILES Nc1nc2c(ncn2[C@@H]2O[C@H](COP(=O)([O-])OP(=O)([O-])[O-])[C@@H](O)[C@H]2O)c(=O)[nH]1
- H(+) [hydron]: CHEBI:15378; formula H, charge 1; SMILES [H+]
Reaction SMILES (left to right): CC(=O)N[C@H]1C(O)O[C@H](CO)[C@@H](O)[C@@H]1O.NC1=NC2=C(N=CN2[C@@H]2O[C@H](COP(=O)([O-])OP(=O)([O-])OP(=O)([O-])[O-])[C@@H](O)[C@H]2O)C(=O)N1>>CC(=O)N[C@H]1C(O)O[C@H](COP(=O)([O-])[O-])[C@@H](O)[C@@H]1O.NC1=NC2=C(N=CN2[C@@H]2O[C@H](COP(=O)([O-])OP(=O)([O-])[O-])[C@@H](O)[C@H]2O)C(=O)N1.[H+]
Status: approved, chemically balanced.

Enzymes curated in Swiss-Prot (1 proteins, 1 organisms):
- Saccharomyces cerevisiae (strain ATCC 204508 / S288c) (Baker's yeast): NGK1, N-acetylglucosamine kinase (Q06204; physiological direction left-to-right; experimental; PMID:36216916)

Literature: PMID:36216916
